# Pirbuterol hydrochloride (JAN/USAN)
KEGG drug D01349

[Properties]
- Formula: C12H20N2O3. 2HCl
- Exact mass: 312.1007
- Mol weight: 313.22

[Efficacy]
- Bronchodilator, beta2-Adrenergic receptor agonist

[Targets]
- ADRB2

[Pathways of the targets]
- Calcium signaling pathway (hsa04020)
- cAMP signaling pathway (hsa04024)
- Neuroactive ligand-receptor interaction (hsa04080)

[Interactions]
- Drug interaction

[Class]
- Cardiovascular agent
- DG01456  Adrenergic receptor agonist
- DG01455  beta-Adrenergic receptor agonist
- DG01452  beta2-Adrenergic receptor agonist

[Classification]
- Anatomical Therapeutic Chemical (ATC) classification > R RESPIRATORY SYSTEM > R03 DRUGS FOR OBSTRUCTIVE AIRWAY DISEASES > R03A ADRENERGICS, INHALANTS > R03AC Selective beta-2-adrenoreceptor agonists > R03AC08 Pirbuterol
- Anatomical Therapeutic Chemical (ATC) classification > R RESPIRATORY SYSTEM > R03 DRUGS FOR OBSTRUCTIVE AIRWAY DISEASES > R03C ADRENERGICS FOR SYSTEMIC USE > R03CC Selective beta-2-adrenoreceptor agonists > R03CC07 Pirbuterol
- Drug groups > Cardiovascular agent > DG01456  Adrenergic receptor agonist > DG01455  beta-Adrenergic receptor agonist > DG01452  beta2-Adrenergic receptor agonist > DG01048  Pirbuterol
- Target-based classification of drugs > G Protein-coupled receptors > Rhodopsin family > Adrenaline > ADRB2

[Comment]
- Phenethylamine derivative
- ATC code: R03AC08 R03CC07
- Chemical structure group: DG01048

[Cross-references]
- CAS: 38029-10-6
- PubChem: 7848412
- ChEBI: 32012
- LigandBox: D01349
- J-GLOBAL: J268.873E
